Relations of Homo sapiens (N(omega)-L-arginino)succinate(1-) in Recon X, through Pathway Commons
These relations were computed from reaction records, so a cited paper may support only one of the underlying steps.

(N(omega)-L-arginino)succinate(1-) is produced from L-argininium(1+) [PMID 3463959, 11747432, 12408190]; L-aspartate(1-) [PMID 518841, 17496144, 18263583, 18323623, 19006241]; L-citrulline; fumarate(2-) [PMID 3463959, 11747432, 12408190].
(N(omega)-L-arginino)succinate(1-) is used to produce L-argininium(1+) [PMID 2263616, 3463959, 9256435, 11747432, 12408190]; fumarate(2-) [PMID 2263616, 3463959, 9256435, 11747432, 12408190].